# hsa-miR-3174

Organism: Mus musculus
Source: miRTarBase
Content: experimentally tested microRNA to target interactions; genes are those of the organism named

Weak evidence from HITS-CLIP聽, PMID 24038734 (1):
- Igfbp4 (insulin-like growth factor binding protein 4)
